TAPBP: pathway-derived functional interactions
Reactome functional interaction network. Organism: Homo sapiens.

- TAPBP is acted on by [expression control] NFKB1.
- TAPBP is functionally linked, without direction, to [same complex, shared input] B2M, CALR, HLA-A, HLA-B, HLA-C, HLA-E, HLA-F, HLA-G, HLA-H, PDIA3, SEC22B, STX4, TAP1, TAP2.